Regulon: RutR regulon
Organism: Pseudomonas mendocina ymp
Source: RegPrecise 3
Regulator type: Transcription factor
Regulation mode: repressor
Size: 12 genes in 5 operons
Method: comparative genomics reconstruction; positions are relative to the first gene's start codon
Biological process: Pyrimidine utilization
Effector: Uracil
Regulator family: TetR
Regulator locus tag: Pmen_3699
Regulog: RutR - Pseudomonadaceae

Regulated operons:
- tsx3-pbuT-rutR-COG1739. Sites: AGCTGATCAGTTGGACAGCT at -92 (score 5.4); ACCTGACCACACGGCCAGGA at -54 (score 5.7). Genes: tsx3 (Pmen_3697): Nucleoside-binding outer membrane protein; pbuT (Pmen_3698): Xanthine/uracil permease; rutR (Pmen_3699): Transcriptional regulator RutR of pyrimidine catabolism, TetR family; COG1739 (Pmen_3700): hypothetical protein, COG1739.
- COG0726-pucL-allA-COG3748. Site: TGCTGACCACTCAGGCAATT at -166 (score 5.8). Genes: COG0726 (Pmen_2758): putative polysaccharide deacetylase family protein; pucL (Pmen_2759): Uricase (EC 1.7.3.3); allA (Pmen_2760): Ureidoglycolate hydrolase (EC 3.5.3.19); COG3748 (Pmen_2761): hypothetical protein, COG3748.
- pbuT4. Site: GCCTGACCAATCGGACAACA at -36 (score 5.6). Genes: pbuT4 (Pmen_4444): Xanthine/uracil permease.
- pbuT2-tsx. Site: TTCTGACCGACCAGACAGCT at -100 (score 5.5). Genes: pbuT2 (Pmen_2762): Xanthine/uracil permease; tsx (Pmen_2763): Nucleoside-binding outer membrane protein.
- pbuT3. Site: TCTTGACCGCTCGGTCAACA at -123 (score 4.8). Genes: pbuT3 (Pmen_2756): Xanthine/uracil permease.
